Relations of Homo sapiens SLC2A5 in Recon X, through Pathway Commons
The pairs below are inferred automatically from reactions and complexes. Any citations are for those, not for the pair itself.

SLC2A5 catalyses a step that follows the step catalysed by MGAM [PMID 1560017, 1634504, 1695905, 1701966, 2182619, 3143729 and 11 more]; SI [PMID 807575, 1550217, 1560017, 1634504, 1695905, 1701966 and 15 more]; SLC5A9 [PMID 1634504, 1695905, 1701966, 2182619, 3399500, 8419132 and 11 more]; SORD [PMID 1634504, 1695905, 1701966, 2182619, 3399500, 8419132 and 10 more].
SLC2A5 catalyses a step that precedes the step catalysed by ACSS1 [PMID 1634504, 1695905, 1701966, 2182619, 3399500, 7061426 and 13 more]; ACSS2 [PMID 1634504, 1695905, 1701966, 2182619, 3399500, 7061426 and 13 more]; ACSS3 [PMID 1634504, 1695905, 1701966, 2182619, 3399500, 7061426 and 13 more]; HK1 [PMID 1634504, 1695905, 1701966, 2182619, 3399500, 8419132 and 9 more]; HK2 [PMID 1634504, 1695905, 1701966, 2182619, 3399500, 8419132 and 9 more]; HK3 [PMID 1634504, 1695905, 1701966, 2182619, 3399500, 8419132 and 9 more]; HKDC1 [PMID 1634504, 1695905, 1701966, 2182619, 3399500, 8419132 and 9 more]; KHK [PMID 1550217, 1634504, 1695905, 1701966, 2182619, 3399500 and 12 more]; SLC5A9 [PMID 1634504, 1695905, 1701966, 2182619, 3399500, 8419132 and 11 more].
SLC2A5 controls transport of the chemical D-fructose [PMID 1550217, 1634504, 1695905, 1701966, 2182619, 3399500 and 10 more].